ZNF490: pathway-derived functional interactions
Reactome functional interaction network. Organism: Homo sapiens.

- ZNF490 is acted on by [expression control] SPI1.